Polycomb repressive complex 1, Su(Z)2 variant
Organism: Drosophila melanogaster
Complex Portal accession: CPX-2590

E3 ubiquitin-protein ligase that acts as a transcriptional repressor by mediating the monoubiquitination of Lys-119 of histone H2A (P84051), compacting chromatin, stalling RNA polymerase II and transcriptionally silencing genes critical for development.

Gene Ontology: histone ubiquitin ligase activity (H2A-K119 specific) (GO:0140862); chromatin (GO:0000785); regulation of transcription by RNA polymerase II (GO:0006357); heterochromatin formation (GO:0031507); PRC1 complex (GO:0035102)

Components:
Su(z)2 (Protein suppressor 2 of zeste, UniProt P25172)
Pc (Polycomb group protein Pc, UniProt P26017)
ph-p (Polyhomeotic-proximal chromatin protein, UniProt P39769)
Sce (E3 ubiquitin-protein ligase RING1, UniProt Q9VB08)
ph-d (UniProt Q9W523)

EC: 2.3.2.27
Evidence: biological system reconstruction evidence based on inference from background scientific knowledge used in manual assertion (ECO:0005547)
References: PMID 18981224, PMID 28778878